tetrachloroplatinate
Homo sapiens, Comparative Toxicogenomics Database, MeSH C036919

Tetrachloroplatinate results in increased expression of mRNA:
- CXCL8, NOTCH3, PMAIP1 (PMID 20713136)
- IL1B (PMID 19702435)

Tetrachloroplatinate results in increased expression of protein:
- CD86 (PMID 12423654)
- ICAM1 (PMID 19702435)

Tetrachloroplatinate affects the localization of protein:
- FBL (PMID 10942594)
